L-lysine biosynthesis VI

Organisms with evidence: Corynebacterium glutamicum ATCC 13032, Bacillus subtilis, Escherichia coli str. K-12 substr. MG1655, Methanocaldococcus jannaschii, Arabidopsis thaliana, Halomonas elongata DSM 2581, Vibrio cholerae, Corynebacterium glutamicum, Bacillus licheniformis, Glycine max, Mycobacterium tuberculosis H37Rv, Haemophilus influenzae
Source: MetaCyc

Identifier: PWY-5097
Pathway class: L-lysine Biosynthesis
Part of: superpathway of L-lysine, L-threonine and L-methionine biosynthesis II
Expected taxonomic range: Methanococci; Archaeoglobaceae; Methanobacteriaceae; Chloroflexi; Spirochaeta; Chlamydiae; Bacteroidetes; Bacillota; Desulfuromonadales; Cyanobacteriota; Magnoliopsida
Key reactions: diaminopimelate epimerase; L,L-diaminopimelate aminotransferase

Steps:
1. L-aspartate + ATP => L-aspartyl-4-phosphate + ADP (EC 2.7.2.4; ASPARTATEKIN-RXN)
   enzyme: aspartokinase [Corynebacterium glutamicum], encoded by lysCβ (Cgl0251)
   enzyme: aspartate kinase I [Bacillus subtilis], encoded by dapG (BSU16760); inhibited by meso-diaminopimelate; located in cytosol
   enzyme: aspartate kinase [Escherichia coli], encoded by thrA (b0002); activated by L-homoserine; inhibited by L-threonine (competitive), L-lysine
   enzyme: aspartate kinase [Methanocaldococcus jannaschii], encoded by MJ0571; cofactors: Mg2+; inhibited by L-threonine (competitive)
   enzyme: aspartate kinase [Escherichia coli], encoded by lysC (b4024); inhibited by L-lysine (allosteric), S-(2-aminoethyl)-L-cysteine, L-leucine; located in cytosol
   enzyme: aspartate kinase [Escherichia coli], encoded by metL (b3940); located in cytosol
   enzyme: aspartate kinase [Arabidopsis thaliana], encoded by AK3 (At3g02020)
   enzyme: aspartate kinase II [Bacillus subtilis], encoded by lysCβ (BSU28470); activated by ammonium, K+; inhibited by L-lysine (noncompetitive)
   enzyme: aspartokinase [Halomonas elongata DSM 2581], encoded by lysC (E1V8H0)
   enzyme: aspartate kinase III [Bacillus subtilis], encoded by yclM (BSU03790); activated by L-threonine (allosteric); inhibited by L-lysine (noncompetitive)
2. L-aspartyl-4-phosphate + NADPH + H+ <=> L-aspartate 4-semialdehyde + phosphate + NADP+ (EC 1.2.1.11; ASPARTATE-SEMIALDEHYDE-DEHYDROGENASE-RXN)
   enzyme: aspartate-semialdehyde dehydrogenase [Methanocaldococcus jannaschii], encoded by asd (MJ0205)
   enzyme: aspartate semialdehyde dehydrogenase [Arabidopsis thaliana], encoded by AT1G14810 (Q8VYI4)
   enzyme: aspartate-β-semialdehyde dehydrogenase [Vibrio cholerae], encoded by asd (VC_2036)
   enzyme: aspartate-semialdehyde dehydrogenase [Halomonas elongata DSM 2581], encoded by asd (E1VB58); inhibited by formaldehyde
   enzyme: aspartate-semialdehyde dehydrogenase [Escherichia coli], encoded by asd (b3433); inhibited by glutathione, boric acid, 5,5'-dithio-bis-2-nitrobenzoate, ammonium, Na+, L-2-amino-4-oxo-5-chloropentanoate (competitive), K+, iodoacetate (noncompetitive), p-hydroxymercuribenzoate (noncompetitive), tris, N-ethylmaleimide (noncompetitive), L-cystine; located in cytosol
   enzyme: aspartate semialdehyde dehydrogenase [Bacillus subtilis], encoded by asd (BSU16750)
3. pyruvate + L-aspartate 4-semialdehyde => (2S,4S)-4-hydroxy-2,3,4,5-tetrahydrodipicolinate + H2O + H+ (EC 4.3.3.7; DIHYDRODIPICSYN-RXN)
   enzyme: 4-hydroxy-tetrahydrodipicolinate synthase [Corynebacterium glutamicum], encoded by dapA (Cgl1971)
   enzyme: 4-hydroxy-tetrahydrodipicolinate synthase [Bacillus licheniformis], encoded by dapA (Q65JG7)
   enzyme: dihydrodipicolinate synthase [Bacillus subtilis], encoded by dapA (BSU16770); located in cytosol
   enzyme: 4-hydroxy-tetrahydrodipicolinate synthase [Escherichia coli], encoded by dapA (b2478); inhibited by 3-bromopyruvate (competitive), succinate semialdehyde (competitive), 2-oxopimelate (irreversible), dipicolinate (competitive), L-lysine (mixed), hydroxypyruvate, S-(2-aminoethyl)-L-cysteine; located in cytosol
   enzyme: 4-hydroxy-tetrahydrodipicolinate synthase, gene not recorded; inhibited by L-lysine (competitive)
   enzyme: 4-hydroxy-tetrahydrodipicolinate synthase [Glycine max], encoded by DapA; located in plastid
4. (2S,4S)-4-hydroxy-2,3,4,5-tetrahydrodipicolinate + NAD(P)H + H+ => (S)-2,3,4,5-tetrahydrodipicolinate + NAD(P)+ + H2O (EC 1.17.1.8; RXN-14014)
   enzyme: 4-hydroxy-tetrahydrodipicolinate reductase [Corynebacterium glutamicum], encoded by dapB (Cgl1973)
   enzyme: 4-hydroxy-tetrahydrodipicolinate reductase, gene not recorded; inhibited by dipicolinate (competitive), NADP+
   enzyme: 4-hydroxy-tetrahydrodipicolinate reductase [Bacillus subtilis], encoded by dapB (BSU22490); cofactors: FMN; inhibited by Cu2+, Fe3+, Cd2+, dipicolinate (noncompetitive), o-phenanthroline
   enzyme: 4-hydroxy-tetrahydrodipicolinate reductase [Mycobacterium tuberculosis], encoded by dapB (Rv2773c)
   enzyme: 4-hydroxy-tetrahydrodipicolinate reductase [Escherichia coli], encoded by dapB (b0031); inhibited by NADP+ (competitive); located in cytosol
5. (S)-2,3,4,5-tetrahydrodipicolinate + L-glutamate + H2O + H+ <=> L,L-diaminopimelate + 2-oxoglutarate (EC 2.6.1.83; RXN-7737)
   enzyme: L,L-diaminopimelate aminotransferase [Methanocaldococcus jannaschii], encoded by dapL (MJ1391); cofactors: pyridoxal 5'-phosphate
   enzyme: L,L-diaminopimelate aminotransferase [Arabidopsis thaliana], encoded by DAP (At4g33680); cofactors: pyridoxal 5'-phosphate; located in chloroplast stroma
6. L,L-diaminopimelate <=> meso-diaminopimelate (EC 5.1.1.7; DIAMINOPIMEPIM-RXN)
   enzyme: diaminopimelate epimerase [Escherichia coli], encoded by dapF (b3809); inhibited by (2R,3R,6S)-3-fluoro-2,6-diaminopimelate (competitive), 2-(4-amino-4-carboxybutyl)aziridine-2-carboxylate (irreversible), (2R,3S,6S)-3-fluoro-2,6-diaminopimelate (competitive), (2S,3S,6S)-3-fluoro-2,6-diaminopimelate (competitive), N-hydroxy DAP (competitive), N-amino DAP, (2R,3S,6S)-2,6-diamino-3-hydroxy-diaminopimelate (competitive), 4-methylene diaminopimelate (noncompetitive), (2S,3R,6S)-2,6-diamino-3-hydroxydiaminopimelate (competitive), (2S,3R,6S)-3-fluoro-2,6-diaminopimelate (competitive), a lanthionine isomer (competitive), 3-chlorodiaminopimelate (competitive); located in cytosol
   enzyme: diaminopimelate epimerase, gene not recorded
   enzyme: diaminopimelate epimerase, gene not recorded; activated by 2,3-bis(sulfanyl)propan-1-ol
   enzyme: diaminopimelate epimerase [Haemophilus influenzae], encoded by dapF
   enzyme: diaminopimelate epimerase [Bacillus subtilis], encoded by dapF
7. meso-diaminopimelate + H+ => L-lysine + CO2 (EC 4.1.1.20; DIAMINOPIMDECARB-RXN)
   enzyme: diaminopimelate decarboxylase [Bacillus subtilis], encoded by lysA (BSU23380); cofactors: pyridoxal 5'-phosphate; inhibited by L-lysine (competitive)
   enzyme: diaminopimelate decarboxylase [Arabidopsis thaliana], encoded by AT3G14390 (At3g14390), AT5G11880 (At5g11880)
   enzyme: diaminopimelate decarboxylase [Escherichia coli], encoded by lysA (b2838); cofactors: pyridoxal 5'-phosphate; activated by 2,3-bis(sulfanyl)propan-1-ol; inhibited by 1,2-diaminopropanoate (competitive), penicillamine, L-lysine, L-glutamate (competitive), L-cystine (competitive), alpha-aminopimelate (competitive); located in cytosol

Genes (19): lysCβ, dapG, thrA, MJ0571, lysC, metL, AK3, yclM, asd, AT1G14810, dapA, DapA, dapB, dapL, DAP, dapF, lysA, AT3G14390, AT5G11880
